Reaction: H2O + beta-1,3-Galactotriose <-> beta-D-Galactose + beta-1,3-Galactobiose (SABIO-RK)

Raphanus sativus: beta-galactosidase (EC 3.2.1.23).
  - beta-1,3-Galactotriose + H2O => beta-D-Galactose + beta-1,3-Galactobiose; rate law Michaelis-Menten; pH 4, 37 °C; concentration(beta-1,3-Galactotriose) 0 to 0.005 M, Km(beta-1,3-Galactotriose) 0.00487 M, Vmax 0.0001418 to 0.0002128 mol s^-1 g^-1